Pathway figure: Host factors and viral proteins that influence cGAS-STING activation triggered by HIV-infection
Paper: HIV-1 and Its Strategy for Hiding Viral cDNA from STING-Mediated Innate Immunity. Anna Mashkovskaia, et al. Int J Mol Sci. 2025 Dec;26(23). PMC12692374, F2
Candidate Homo sapiens genes, from OCR of the figure and alias matching: TREX1, ISG15, OLA1, IFI16, NLRX1, TRIM32, SAMHD1, IRF3, NONO, CGAS

Caption: Host factors and viral proteins that influence cGAS-STING activation triggered by HIV-infection. Positive regulators are shown in blue, negative regulators are shown in red, cGAS-STING pathway components are shown in green. (A) After HIV capsid entry into the cell, the viral reverse transcriptase synthesizes a DNA copy of RNA genome, which can trigger cGAS. The reverse transcription is inhibited by SAMHD1, which depletes the pool of dNTPs, and as a result, inhibits innate immune activation. Capsid structure is optimized for preventing viral DNA recognition, but mutations of the capsid protein that destabilize capsid (P38A, Q219A) result in elevated innate immune activation, whereas stabilizing mutations (R143A) reduce DNA sensing. Premature capsid disassembly in cytoplasm activates cGAS-STING pathway; however, TREX1 exonuclease antagonizes this pathway by degradation of cDNA. Two capsid-binding factors recruit cGAS onto viral cDNA and upregulate innate immunity: PBQP1 promotes DNA sensing in the cytoplasm, whereas NONO binds capsid post-nuclear entry and attracts nuclear cGAS, facilitating nucleosome-free cDNA sensing right after capsid uncoating. At the same time, the sensing of cellular DNA by nuclear fraction of cGAS is inhibited by nucleosomes. (B) STING protein undergoes a number of posttranslational modifications crucial for cGAS-STING pathway activation. STING ISGylation (covalent attachment of ISG15 protein) is required for STING activation and oligomerization, making ISG15 a negative regulator of HIV-1 infection. Two HIV-1 proteins disrupt STING posttranslational modifications: Vif suppresses STING dephosphorylation by SHP-1 tyrosine phosphatase, and p6 antagonizes STING ubiquitination at K337 residue. Surprisingly, matrix protein p17 of HIV-1 upregulates cGAS-STING signaling by inhibiting the OLA1-STING protein interaction. After STING binds to cGAMP, it translocates from ER to Golgi complex, where STING attracts TBK-1 kinase. TBK-1 phosphorylates STING, followed by STING-TBK-1 complex oligomerization. Active TBK-1 phosphorylates IRF3 factor, which forms a dimer, translocates to the nucleus, and induces type I IFN and downstream genes. STING-TBK-1 interaction is upregulated by a cytosolic DNA sensor IFI16, and is downregulated by NLRX1 (NOD-like receptor). Two HIV-1 proteins, Vif and Vpr, antagonize TBK-1 autophosphorylation, required for TBK-1 activation. Vpr also suppresses IRF3 phosphorylation and translocation to the nucleus. Vpr’s interaction with DCAF1 (VprBP), a member of E3 ubiquitin ligase complex CRL4-DCAF1, is necessary for Vpr-mediated innate immunity inhibition. Thus, the Vpr-DCAF1-mediated inhibition of innate immunity may possibly be attributed to the degradation of factors involved in the cGAS-STING pathway. Finally, an HIV-1 protein Vpu antagonizes STING-mediated NF-κB signaling, independent of TBK-1 signaling. Taken together, the majority of HIV-1 proteins suppress STING-mediated innate immunity, when cellular factors serve to finely tune cGAS-STING pathway activation and help to recognize the HIV infection. Green arrows—positive effect on cGAS-STING pathway. Red blunt arrows—negative effect on cGAS-STING pathway. Created in BioRender. Rozina, A. (2025) https://BioRender.com/xs8pnzn (accessed on 28 October 2025)
